Reaction class: C1a-C1x:*-C1y:C4a-C1y; C4a-C1y:*-O2x:C1a+O4a-C1x+O1a
KEGG reaction class RC00436 (atom-type changes at the reaction centre, the different atoms and the matched atoms)

[Substrate-product pairs]
  Acetaldehyde / 2-Deoxy-D-ribose 5-phosphate

[Reactions]
  2-Deoxy-D-ribose 5-phosphate <=> D-Glyceraldehyde 3-phosphate + Acetaldehyde (R01066)

[Orthologs]
  deoxyribose-phosphate aldolase [EC:4.1.2.4] (K01619)
